Regulator: STK4 (serine/threonine kinase 4)
Species: Homo sapiens
Database: CollecTRI2
Regulator class: candidate transcription cofactor
Content: signed links from curated resources and from text mining of abstracts (ExTRI2); counts in brackets are statements of an increase or a decrease

Activated targets (3):
- IFNB1 (interferon beta 1): ExTRI2; PMID 26457732
- IL6 (interleukin 6): ExTRI2; PMID 26457732
- MST1 (macrophage stimulating 1): ExTRI2; PMID 26801501

Repressed targets (4):
- EPHA3 (EPH receptor A3): ExTRI2; PMID 35264657
- IRAK1 (interleukin 1 receptor associated kinase 1): ExTRI2; PMID 37893233
- SGMS1 (sphingomyelin synthase 1): ExTRI2; PMID 34278704
- YAP1 (Yes1 associated transcriptional regulator): ExTRI2; PMID 27308358

Targets with no sign in the literature, given a positive sign by the database's default rules (1):
- MAP1LC3A (microtubule associated protein 1 light chain 3 alpha): ExTRI2; PMID 25996575, 25544559
